SLCO6A1 (Homo sapiens): relations recorded in Comparative Toxicogenomics Database
Pathway Commons computed the links between genes from records about chemicals. Many just mean that two genes share a chemical or a treatment in the cited papers.

SLCO6A1 has its expression controlled by NOG [PMID 27188386].
SLCO6A1 is affected by aflatoxin B1 [PMID 30157460]; benzo[a]pyrene [PMID 27901495]; dorsomorphin [PMID 27188386]; trichostatin A [PMID 24935251, 26272509, 27188386]; valproic acid [PMID 29154799]; vorinostat [PMID 26272509, 27188386].